Possible Homo sapiens genes, matched automatically to the figure's text: ESR1

Caption: Model for the integration of ERF12 function into other genetic pathways and developmental processes. ERF12 function is dependent on photoperiod and contributes pleiotropic roles to floral organ initiation and floral meristem identity. ERF12 is a putative transcriptional repressor and opposes the functions of the related AP2 transcription factors DORNRÖSCHEN (DRN), DORNRÖSCHEN-LIKE (DRNL) and PUCHI, and integrates into the APETAL2 (AP2) pathway to regulate floral organ identity. Alternatively, ERF12 might repress unknown growth or floral transition activators, leading to late flowering and organ overproliferation when this repressive function is lost in the mutant
Paper: A phylogenetically conserved APETALA2/ETHYLENE RESPONSE FACTOR, ERF12, regulates Arabidopsis floral development. J. W. Chandler, et al. Plant Mol Biol. 2020;102(1):39-54. PMC6976583, F9
Pathway figure: The integration of ERF12 function into other genetic pathways and developmental processes
